L-valine degradation I

Organism: Arabidopsis thaliana
Source: AraCyc 15.0

Steps:
1. L-valine + 2-oxoglutarate <=> L-glutamate + 3-methyl-2-oxobutanoate (EC 2.6.1.42; BRANCHED-CHAINAMINOTRANSFERVAL-RXN)
   enzyme: branched-chain amino acid aminotransferase, encoded by Atbcat-2 (AT1G10070.1), Atbcat-3 (AT3G49680.1); located in chloroplast; evidence: experimental, PMID 12068099
   enzyme: branched-chain-amino-acid transaminase, encoded by Atbact-5 (AT5G65780.1); located in chloroplast; evidence: experimental, PMID 12068099
   enzyme: branched-chain-amino-acid transaminase, encoded by AT3G05190.1, AT5G27410.2; evidence: computational
   enzyme: branched-chain amino acid aminotransferase, encoded by Atbcat-1 (AT1G10060.2); located in mitochondrion; evidence: experimental, PMID 15821880, 12068099
2. NAD+ + coenzyme A + 3-methyl-2-oxobutanoate => isobutanoyl-CoA + CO2 + NADH (EC 1.2.1.25; 1.2.1.25-RXN)
   enzyme: AT5G09300.1, encoded by AT5G09300.1; evidence: computational
   enzyme: 2-oxoisovalerate dehydrogenase (acylating), encoded by AT1G48030.1; evidence: computational
   enzyme: branched-chain keto-acid dehydrogenase complex, encoded by AT5G09300.1 + AT3G13450.1 + BCE2 (AT3G06850.1) + LPD2 (AT3G17240.1); located in mitochondrion; evidence: experimental, PMID 10681595, 14764908
3. H+ + isobutanoyl-CoA + FAD => methylacrylyl-CoA + FADH2 (EC 1.3.8; MEPROPCOA-FAD-RXN)
   enzyme: isobutyryl-CoA dehydrogenase, encoded by AT3G45300.1; located in mitochondrion; evidence: experimental
4. methylacrylyl-CoA + H2O => (S)-3-hydroxy-isobutanoyl-CoA (EC 4.2.1.17; METHYLACYLYLCOA-HYDROXY-RXN)
   no enzyme is linked to this step in the database
5. (S)-3-hydroxy-isobutanoyl-CoA + H2O => (S)-3-hydroxy-isobutanoate + H+ + coenzyme A (EC 3.1.2.4; 3-HYDROXYISOBUTYRYL-COA-HYDROLASE-RXN)
   enzyme: 3-hydroxyisobutyryl-CoA hydrolase, encoded by AT4G31810.1; located in mitochondrion; evidence: computational
   enzyme: 3-hydroxyisobutyryl-CoA hydrolase, encoded by AT5G65940.1; Km 3-hydroxy-isobutanoyl-CoA 3.7 µM; located in peroxisome; evidence: experimental, PMID 11404361
   enzyme: 3-hydroxyisobutyryl-CoA hydrolase, encoded by AT1G06550.1, AT3G60510.3, AT2G30650.1, AT2G30660.1; evidence: computational
6. (S)-3-hydroxy-isobutanoate + NAD+ => H+ + NADH + (S)-methylmalonate-semialdehyde (EC 1.1.1.31; 3-HYDROXYISOBUTYRATE-DEHYDROGENASE-RXN)
   enzyme: 3-hydroxyisobutyrate dehydrogenase, encoded by AT4G20930.1; evidence: computational
7. (S)-methylmalonate-semialdehyde + coenzyme A + NAD+ + H2O => propanoyl-CoA + hydrogencarbonate + NADH + H+ (EC 1.2.1.27; RXN-11213)
   no enzyme is linked to this step in the database
8. L-glutamate + (S)-methylmalonate-semialdehyde <=> 2-oxoglutarate + (S)-3-amino-2-methylpropanoate (EC 2.6.1.22; 2.6.1.22-RXN)
   no enzyme is linked to this step in the database
   follows step 6

Genes (22): BCAT-2, ATBCAT-5, AT3G05190, BCAT3, AT5G27410, BCAT-1, AT5G09300, mtLPD1, DIN4, BCE2, mtLPD2, IVD, AT4G31810, CHY1, AT1G06550, AT3G60510, AT2G30650, AT2G30660, AT4G20930, AT3G24360, AT4G13360, ALDH6B2

Identifier: VALDEG-PWY
Pathway class: L-valine Degradation
Evidence: experimental
References: PMID 14764908, 15821880, 12068099, 10681595, 16666252

Summary:
In plants the branched-chain amino acids, leucine, isoleucine and valine, can be broken down. The end products of the catabolic pathways, acetyl-CoA, propionyl-CoA and acetoacetate, enter the TCA cycle to generate energy. The branched-chain amino acids promote their own degradations, but only during seed germination, senescence, or under sugar starvation. It suggests the degradation pathways provide alternative carbon sources for the plant during severe conditions. In addition, the branched-chain amino acids and their derived alpha-keto acids are cytotoxic. Thus the degradation pathways may be an important detoxification mechanism to prevent their build-up.

Degradation of the three branched-chain amino acids shares the same enzymes for the initial steps. 

All the Arabidopsis enzymes for leucine degradation have been detected in mitochondria[PMID 14764908], suggesting a mitochondrial location of the pathway. A few later step enzymes for isoleucine and valine degradation were not detected in this organelle. Rather, they were found in peroxisomes. It is possible that the degradation of isoleucine and valine spans mitochondria and peroxisomes in Arabidopsis[PMID 14764908]. In some other plants including mung bean and sunflower, isolated peroxisomes can convert labeled branched-chain amino acids to propionyl- and acetyl-CoAs. It indicates peroxisomes could be the sole location of branched-chain amino acid degradation pathways in certain species[PMID 16666252, 16667190].
